A KEGG ortholog group

## Diseases
Leukocyte adhesion deficiency (H00099)
Congenital disorders of glycosylation type II (H00119)

## Functional classification
KEGG Orthology (KO) > Brite Hierarchies > Protein families: signaling and cellular processes > Transporters
Transporters > Solute carrier family (SLC) > SLC35: Nucleoside-sugar transporter

Name of this ortholog: solute carrier family 35 (GDP-fucose transporter), member C1
KEGG ortholog K15279
Symbol: SLC35C1, FUCT1

## Genes in model organisms
Homo sapiens (human): SLC35C1
Mus musculus (house mouse): Slc35c1
Drosophila melanogaster (fruit fly): nac
Caenorhabditis elegans (nematode): nstp-10, nstp-9
Rattus norvegicus (rat): Slc35c1
Danio rerio (zebrafish): slc35c1
Schizosaccharomyces pombe (fission yeast): pet1

## Cross-references
GO: 0005457
TC: 2.A.7.16

## References
Ishida N and Kawakita M. Molecular physiology and pathology of the nucleotide sugar transporter family (SLC35). Pflugers Arch 447:768-75 (2004) doi:10.1007/s00424-003-1093-0
